3'-O-(4-benzoyl)benzoyladenosine 5'-triphosphate
Mus musculus, Comparative Toxicogenomics Database, MeSH C033901

3'-O-(4-benzoyl)benzoyladenosine 5'-triphosphate results in increased expression of mRNA:
- Bglap, P2rx7 (PMID 31702818)

3'-O-(4-benzoyl)benzoyladenosine 5'-triphosphate results in increased activity of protein:
- Casp3 (PMID 23727220)
- P2rx7 (PMID 27466191)

3'-O-(4-benzoyl)benzoyladenosine 5'-triphosphate results in increased phosphorylation of protein:
- Mapk1, Mapk3 (PMID 17437542)

3'-O-(4-benzoyl)benzoyladenosine 5'-triphosphate results in increased expression of protein:
- P2rx7 (PMID 26522449)
- Parp1 (PMID 22253048)

3'-O-(4-benzoyl)benzoyladenosine 5'-triphosphate affects the localization of protein:
- Nfatc1 (PMID 26522449)

3'-O-(4-benzoyl)benzoyladenosine 5'-triphosphate results in decreased activity of protein:
- Panx1 (PMID 19023039)

3'-O-(4-benzoyl)benzoyladenosine 5'-triphosphate results in increased secretion of protein:
- Tnf (PMID 26522449)

Interactions in context:
- 3'-O-(4-benzoyl)benzoyladenosine 5'-triphosphate affects the reaction [Glucose results in decreased expression of BGLAP mRNA] (PMID 31702818)
- P2RX7 protein affects the reaction [3'-O-(4-benzoyl)benzoyladenosine 5'-triphosphate results in increased expression of BGLAP mRNA] (PMID 31702818)
- 3'-O-(4-benzoyl)benzoyladenosine 5'-triphosphate promotes the reaction [Ovalbumin results in increased cleavage of CASP1 protein] (PMID 29545090)
- 3'-O-(4-benzoyl)benzoyladenosine 5'-triphosphate promotes the reaction [Ovalbumin results in decreased expression of FOXP3 mRNA] (PMID 29545090)
- 3'-O-(4-benzoyl)benzoyladenosine 5'-triphosphate promotes the reaction [Ovalbumin results in increased expression of GATA3 mRNA] (PMID 29545090)
- 3'-O-(4-benzoyl)benzoyladenosine 5'-triphosphate promotes the reaction [Ovalbumin results in increased expression of and results in increased secretion of HMGB1 protein] (PMID 29545090)
- [1-palmitoyl-2-lysophosphatidylcholine results in increased susceptibility to 3'-O-(4-benzoyl)benzoyladenosine 5'-triphosphate] which results in increased phosphorylation of MAPK1 protein (PMID 17437542)
- 2',3'-dialdehyde ATP inhibits the reaction [3'-O-(4-benzoyl)benzoyladenosine 5'-triphosphate results in increased phosphorylation of MAPK1 protein] (PMID 17437542)
- [1-palmitoyl-2-lysophosphatidylcholine results in increased susceptibility to 3'-O-(4-benzoyl)benzoyladenosine 5'-triphosphate] which results in increased phosphorylation of MAPK3 protein (PMID 17437542)
- 2',3'-dialdehyde ATP inhibits the reaction [3'-O-(4-benzoyl)benzoyladenosine 5'-triphosphate results in increased phosphorylation of MAPK3 protein] (PMID 17437542)
- 3'-O-(4-benzoyl)benzoyladenosine 5'-triphosphate promotes the reaction [Ovalbumin results in increased expression of NLRP3 protein] (PMID 29545090)
- 3-(5-(2,3-dichlorophenyl)-1H-tetrazol-1-yl)methylpyridine inhibits the reaction [3'-O-(4-benzoyl)benzoyladenosine 5'-triphosphate results in increased activity of P2RX7 protein] (PMID 27466191)
- 3'-O-(4-benzoyl)benzoyladenosine 5'-triphosphate affects the reaction [Glucose results in decreased expression of P2RX7 mRNA] (PMID 31702818)
- 3'-O-(4-benzoyl)benzoyladenosine 5'-triphosphate affects the reaction [Glucose results in decreased expression of P2RX7 protein] (PMID 31702818)
- 3'-O-(4-benzoyl)benzoyladenosine 5'-triphosphate promotes the reaction [Ovalbumin results in increased expression of P2RX7 protein] (PMID 29545090)
- azetidine analog inhibits the reaction [3'-O-(4-benzoyl)benzoyladenosine 5'-triphosphate results in increased expression of P2RX7 protein] (PMID 26522449)
- P2RX7 gene mutant form results in decreased susceptibility to 3'-O-(4-benzoyl)benzoyladenosine 5'-triphosphate (PMID 17728465, 24101734)
- P2RX7 protein affects the susceptibility to 3'-O-(4-benzoyl)benzoyladenosine 5'-triphosphate (PMID 12873706)
- 3'-O-(4-benzoyl)benzoyladenosine 5'-triphosphate promotes the reaction [Ovalbumin results in increased expression of PYCARD protein] (PMID 29545090)
- 3'-O-(4-benzoyl)benzoyladenosine 5'-triphosphate promotes the reaction [Ovalbumin results in increased expression of RORC mRNA] (PMID 29545090)
- 3'-O-(4-benzoyl)benzoyladenosine 5'-triphosphate promotes the reaction [Ovalbumin results in decreased expression of TBX21 mRNA] (PMID 29545090)
- azetidine analog inhibits the reaction [3'-O-(4-benzoyl)benzoyladenosine 5'-triphosphate results in increased secretion of TNF protein] (PMID 26522449)
- N-((2-(hydroxyaminocarbonyl)methyl)-4-methylpentanoyl)-3-(2'-naphthyl)alanylalanine, 2-aminoethylamide inhibits the reaction [3'-O-(4-benzoyl)benzoyladenosine 5'-triphosphate results in increased secretion of TNF protein] (PMID 26522449)

Effects on cell and tissue processes:
- 3'-O-(4-benzoyl)benzoyladenosine 5'-triphosphate results in increased cell death, in Cerebellum, Astrocytes, Cells, Cultured (PMID 24101734)
- coomassie Brilliant Blue inhibits the reaction [3'-O-(4-benzoyl)benzoyladenosine 5'-triphosphate results in increased cell death], in Cerebellum, Astrocytes, Cells, Cultured (PMID 24101734)
- P2RX7 gene mutant form inhibits the reaction [3'-O-(4-benzoyl)benzoyladenosine 5'-triphosphate results in increased cell death], in Cerebellum, Astrocytes, Cells, Cultured (PMID 24101734)
- 3'-O-(4-benzoyl)benzoyladenosine 5'-triphosphate results in decreased cell population proliferation, in Cerebellum, Astrocytes, Cells, Cultured (PMID 24101734)
- P2RX7 gene mutant form inhibits the reaction [3'-O-(4-benzoyl)benzoyladenosine 5'-triphosphate results in decreased cell population proliferation], in Cerebellum, Astrocytes, Cells, Cultured (PMID 24101734)
- 1-palmitoyl-2-lysophosphatidylcholine promotes the reaction [[3'-O-(4-benzoyl)benzoyladenosine 5'-triphosphate affects cellular calcium ion homeostasis] which results in increased import of Calcium], in Microglia, Cell Line, Transformed (PMID 17437542)
- 1-palmitoyl-2-lysophosphatidylcholine promotes the reaction [[3'-O-(4-benzoyl)benzoyladenosine 5'-triphosphate affects cellular calcium ion homeostasis] which results in increased import of Calcium], in Microglia, Cells, Cultured (PMID 17437542)
- [1-palmitoyl-2-lysophosphatidylcholine results in increased susceptibility to 3'-O-(4-benzoyl)benzoyladenosine 5'-triphosphate] which affects cellular calcium ion homeostasis, in Microglia, Cell Line, Transformed (PMID 17437542)
- [1-palmitoyl-2-lysophosphatidylcholine results in increased susceptibility to 3'-O-(4-benzoyl)benzoyladenosine 5'-triphosphate] which affects cellular calcium ion homeostasis, in Microglia, Cells, Cultured (PMID 17437542)
- [[1-palmitoyl-2-lysophosphatidylcholine results in increased susceptibility to 3'-O-(4-benzoyl)benzoyladenosine 5'-triphosphate] which affects cellular calcium ion homeostasis] which results in increased import of Calcium, in Microglia, Cell Line, Transformed (PMID 17437542)
- [[1-palmitoyl-2-lysophosphatidylcholine results in increased susceptibility to 3'-O-(4-benzoyl)benzoyladenosine 5'-triphosphate] which affects cellular calcium ion homeostasis] which results in increased import of Calcium, in Microglia, Cells, Cultured (PMID 17437542)
- 2',3'-dialdehyde ATP inhibits the reaction [1-palmitoyl-2-lysophosphatidylcholine promotes the reaction [[3'-O-(4-benzoyl)benzoyladenosine 5'-triphosphate affects cellular calcium ion homeostasis] which results in increased import of Calcium]], in Microglia, Cell Line, Transformed (PMID 17437542)
- 3'-O-(4-benzoyl)benzoyladenosine 5'-triphosphate affects cellular calcium ion homeostasis, in Microglia, Cell Line, Transformed (PMID 17437542)
- 3'-O-(4-benzoyl)benzoyladenosine 5'-triphosphate affects cellular calcium ion homeostasis, in Microglia, Cells, Cultured (PMID 17437542)
- [3'-O-(4-benzoyl)benzoyladenosine 5'-triphosphate affects cellular calcium ion homeostasis] which results in increased import of Calcium, in Microglia, Cell Line, Transformed (PMID 17437542)
- [3'-O-(4-benzoyl)benzoyladenosine 5'-triphosphate affects cellular calcium ion homeostasis] which results in increased import of Calcium, in Microglia, Cells, Cultured (PMID 17437542)
- coomassie Brilliant Blue inhibits the reaction [1-palmitoyl-2-lysophosphatidylcholine promotes the reaction [[3'-O-(4-benzoyl)benzoyladenosine 5'-triphosphate affects cellular calcium ion homeostasis] which results in increased import of Calcium]], in Microglia, Cell Line, Transformed (PMID 17437542)
- coomassie Brilliant Blue inhibits the reaction [1-palmitoyl-2-lysophosphatidylcholine promotes the reaction [[3'-O-(4-benzoyl)benzoyladenosine 5'-triphosphate affects cellular calcium ion homeostasis] which results in increased import of Calcium]], in Microglia, Cells, Cultured (PMID 17437542)
- 3'-O-(4-benzoyl)benzoyladenosine 5'-triphosphate promotes the reaction [Ovalbumin results in increased IgE immunoglobulin complex, circulating], in Serum (PMID 29545090)
- 3'-O-(4-benzoyl)benzoyladenosine 5'-triphosphate promotes the reaction [Ovalbumin results in increased leukocyte migration involved in inflammatory response], in Lung, Eosinophils (PMID 29545090)
- 3'-O-(4-benzoyl)benzoyladenosine 5'-triphosphate promotes the reaction [Ovalbumin results in increased leukocyte migration involved in inflammatory response], in Lung (PMID 29545090)
- 3'-O-(4-benzoyl)benzoyladenosine 5'-triphosphate promotes the reaction [Ovalbumin results in increased mucus secretion], in Lung (PMID 29545090)
- 3'-O-(4-benzoyl)benzoyladenosine 5'-triphosphate affects the reaction [Glucose results in increased negative regulation of alkaline phosphatase activity], in Bone and Bones, Cell Line (PMID 31702818)
- P2RX7 protein affects the reaction [3'-O-(4-benzoyl)benzoyladenosine 5'-triphosphate affects the reaction [Glucose results in increased negative regulation of alkaline phosphatase activity]], in Bone and Bones, Cell Line (PMID 31702818)
- [3'-O-(4-benzoyl)benzoyladenosine 5'-triphosphate results in increased activity of P2RX7 protein] which results in increased organic cation transport, in Microglia, Cell Line (PMID 23431238)
- 3'-O-(4-benzoyl)benzoyladenosine 5'-triphosphate results in increased positive regulation of cytosolic calcium ion concentration, in Bile Ducts, Epithelial Cells, Cell Line, Transformed (PMID 20827720)
- 3-(5-(2,3-dichlorophenyl)-1H-tetrazol-1-yl)methylpyridine inhibits the reaction [3'-O-(4-benzoyl)benzoyladenosine 5'-triphosphate results in increased positive regulation of monoatomic ion transmembrane transport], in Dentate Gyrus, Neurons (PMID 27466191)
- 3'-O-(4-benzoyl)benzoyladenosine 5'-triphosphate results in increased positive regulation of monoatomic ion transmembrane transport, in Dentate Gyrus, Neurons (PMID 27466191)
- Pyridoxal Phosphate inhibits the reaction [3'-O-(4-benzoyl)benzoyladenosine 5'-triphosphate results in increased positive regulation of monoatomic ion transmembrane transport], in Dentate Gyrus, Neurons (PMID 27466191)
- 3'-O-(4-benzoyl)benzoyladenosine 5'-triphosphate results in increased positive regulation of neuron death, in Myenteric Plexus, Neurons (PMID 30116771)
- 3'-O-(4-benzoyl)benzoyladenosine 5'-triphosphate promotes the reaction [[Ovalbumin results in decreased regulatory T cell differentiation] which results in decreased expression of FOXP3 protein], in Lung (PMID 29545090)
- 3'-O-(4-benzoyl)benzoyladenosine 5'-triphosphate promotes the reaction [[Ovalbumin results in increased T-helper 17 cell differentiation] which results in increased expression of IL17A protein], in Lung (PMID 29545090)
- 3'-O-(4-benzoyl)benzoyladenosine 5'-triphosphate promotes the reaction [[Ovalbumin results in decreased T-helper 1 cell differentiation] which results in decreased expression of IFNG protein], in Lung (PMID 29545090)
- 3'-O-(4-benzoyl)benzoyladenosine 5'-triphosphate promotes the reaction [[Ovalbumin results in increased T-helper 2 cell differentiation] which results in increased expression of IL4 protein], in Lung (PMID 29545090)
- 3'-O-(4-benzoyl)benzoyladenosine 5'-triphosphate results in increased transepithelial chloride transport, in Bile Ducts, Epithelial Cells, Cell Line, Transformed (PMID 20827720)
